taar14d (ZFIN:ZDB-GENE-041210-315)
Organism: Danio rerio
Type: Gene Ontology causal activity model

Annotated activities:
- taar14d has trace-amine receptor activity [direct assay: PMID 26519734]